PurR regulon
Pasteurella multocida subsp. multocida str. Pm70, RegPrecise 3

Biological process: Purine metabolism
Effector: Hypoxanthine; Guanine
Regulator family: LacI
Regulator locus tag: PM0547
Regulog: PurR - Pasteurellales
Regulator type: Transcription factor
Regulation mode: repressor
Size: 16 genes in 9 operons
Method: comparative genomics reconstruction; positions are relative to the first gene's start codon

Regulated operons:
Operon purC
  Site: ATGCAAACGTTTGCTT at -85 (score 6.1)
  purC (PM0815): Phosphoribosylaminoimidazole-succinocarboxamide synthase (EC 6.3.2.6)
Operon purM-purN
  Site: TCGCAAACGTTTGCTT at -74 (score 6.1)
  purM (PM0021): Phosphoribosylformylglycinamidine cyclo-ligase (EC 6.3.3.1)
  purN (PM0020): Phosphoribosylglycinamide formyltransferase (EC 2.1.2.2)
Operon rpiA-serA
  Site: GCGCAAACGATTACGC at -102 (score 4.9)
  rpiA (PM1670): Ribose 5-phosphate isomerase A (EC 5.3.1.6)
  serA (PM1671): D-3-phosphoglycerate dehydrogenase (EC 1.1.1.95)
Operon folD
  Site: TAGCAAACGTTTTCTT at -39 (score 5.8)
  folD (PM1933): Methylenetetrahydrofolate dehydrogenase (NADP+) (EC 1.5.1.5) / Methenyltetrahydrofolate cyclohydrolase (EC 3.5.4.9)
Operon yjcD
  Site: ACGCAAACGTTTACTC at -81 (score 5.4)
  yjcD (PM0287): Prediceted xanthine/uracil permease
Operon purL
  Site: ACGCAAACGTTTTCGT at -85 (score 6.2)
  purL (PM1085): Phosphoribosylformylglycinamidine synthase, synthetase subunit (EC 6.3.5.3) / Phosphoribosylformylglycinamidine synthase, glutamine amidotransferase subunit (EC 6.3.5.3)
Operon purH-dcaA-purD-glyA
  Site: GCGCAAACGTTTGCGT at -73 (score 6)
  purH (PM0222): IMP cyclohydrolase (EC 3.5.4.10) / Phosphoribosylaminoimidazolecarboxamide formyltransferase (EC 2.1.2.3)
  dcaA (PM0223): Predicted sulfatase
  purD (PM0224): Phosphoribosylamine-glycine ligase (EC 6.3.4.13)
  glyA (PM0225): Serine hydroxymethyltransferase (EC 2.1.2.1)
Operon purE-purK
  Site: AGGCAATCGTTTGCTT at -76 (score 5.6)
  purE (PM0619): Phosphoribosylaminoimidazole carboxylase catalytic subunit (EC 4.1.1.21)
  purK (PM0620): Phosphoribosylaminoimidazole carboxylase ATPase subunit (EC 4.1.1.21)
Operon cvpA-purF
  Site: ACGCAAACGTTTTCTT at -69 (score 6.1)
  cvpA (PM0702): Colicin V production protein
  purF (PM0701): Amidophosphoribosyltransferase (EC 2.4.2.14)
